Pathway figure: Mitochondrial dysfunction in neurons contributing to neuroinflammation
Paper: Mitochondrial-Immune Dysfunction in MS: Therapeutic Potential of EV-Mediated Transfer. Parsa Navazi, et al. Cell Mol Neurobiol. 2026 Dec;46(NA). PMC13216381, F2
Text mining of the figure suggests these Homo sapiens genes: CGAS, TBK1, IRF3, IRF7, NLRP3

Caption: Schematic representation of mitochondrial dysfunction in neurons contributing to neuroinflammation. Damaged mitochondria release mtDNA into the cytosol, which activates the cGAS–STING signaling pathway and triggers IRF3/7 phosphorylation via TBK1, ultimately leading to the production of proinflammatory cytokines. mtDNA mitochondrial DNA, cGAS–STING cyclic GMP–AMP synthase – Stimulator of Interferon Genes pathway, IRF3/7 Interferon regulatory factor 3/7, TBK1 TANK-binding kinase 1All schematic illustrations were created using Adobe Illustrator version 2025 (Adobe Inc.)
